MNXR163251: Metabolism (Formation/Degradation) of ValProTrp

Reaction: L-proline (MNXM114) + L-valine (MNXM199) + L-tryptophan (MNXM741553) = Val-Pro-Trp (MNXM744978) + 2 H2O (WATER)
Mass and charge balanced.
Compounds:
- L-proline (MNXM114; chebi:60039), C5H9NO2, charge 0, SMILES O=C([O-])[C@@H]1CCC[NH2+]1
- L-valine (MNXM199; chebi:57762), C5H11NO2, charge 0, SMILES CC(C)[C@H]([NH3+])C(=O)[O-]
- L-tryptophan (MNXM741553; chebi:57912), C11H12N2O2, charge 0, SMILES [NH3+][C@@H](CC1=CNC2=C1C=CC=C2)C(=O)[O-]
- Val-Pro-Trp (MNXM744978; chebi:166350), C21H28N4O4, charge 0, SMILES CC(C)[C@H](N)C(=O)N1CCC[C@H]1C(=O)N[C@@H](CC1=CNC2=C1C=CC=C2)C(=O)O
- H2O (WATER; mnx:WATER), H2O, charge 0, SMILES [H]O[H]

The same reaction in each source database:
- BiGG VALPROTRPr (Metabolism (Formation/Degradation) of ValProTrp): L-Proline + L-Tryptophan + L-Valine = 2 H2O H2O + Valyl-Prolyl-Tryptophan
- VMH VALPROTRPr: 2 Water + Valyl-Prolyl-Tryptophan => L-tryptophan + L-proline + L-valine
